A compound

[Properties]
  Formula: C7H15Cl2N2O3P
  Exact mass: 276.0197
  Mol weight: 277.08

[Reactions]
  Cyclophosphamide + NADPH + H+ + Oxygen <=> this compound + NADP+ + H2O (R08275, EC 1.14.14.-)
  this compound <=> 4-Ketocyclophosphamide (R08277, EC 1.14.14.-)
  this compound <=> Aldophosphamide (R08278)

[Pathways]
  Drug metabolism - cytochrome P450 (map00982)

[Classification]
  Prodrugs [br08324.html]

This compound is 4-Hydroxycyclophosphamide.
KEGG compound C07643

[Cross-references]
  CAS: 40277-05-2
  PubChem: 9845
  ChEBI: 1864
  J-GLOBAL: J65.704B
